Pathway figure: Induction of glycolytic and tricarboxylic acid cycle enzymes by M-CSF and GM-CSF
Paper: Differential Regulation of Macrophage Glucose Metabolism by Macrophage Colony-stimulating Factor and Granulocyte-Macrophage Colony-stimulating Factor: Implications for 18F FDG PET Imaging of Vessel Wall Inflammation. Sina Tavakoli, et al. Radiology.  April 2017;283(1):87-97. PMC5375627, F5c
Text mining of the figure suggests these Homo sapiens genes: LDHA, ACO2, IDH2, IDH3G, IDH3B, PFKP, PGK1, IDH3A, PFKL, HK2, HK3, PFKFB4, DLAT, PFKM, ALDOC, CS, SUCLG2, SLC2A6, GPI, HK1, PFKFB2, PFKFB3, ALDOA, MDH2, TPI1, SLC2A3, PKM, PDHA1, PDHB, SLC2A1, OGDH, ENO2, SDHB, SDHC, SDHD, ENO3, FLNB, ENO1, DLD

Caption: Induction of glycolytic and tricarboxylic acid cycle enzymes by M-CSF and GM-CSF. Heat map representation of relative messenger ribonucleic acid expression (fold-change compared with MΦ0 ) of genes encoding (a) glycolytic and (b) tricarboxylic acid cycle enzymes. Transcripts that are significantly upregulated in MΦM-CSF are blue and those overexpressed in both MΦM-CSF and MΦGM-CSF are green. (c) Transcripts that are differentially overexpressed in MΦM-CSF and MΦGM-CSF are in blue and red, respectively, in a metabolic pathway model. * P = .06.
